MNXR206985: reaction in the MetaNetX namespace

Reaction: taurine + lithocholate = taurolithocholate + H2O
Mass and charge balanced.
Compounds:
- taurine (MNXM282; chebi:507393), C2H7NO3S, charge 0, SMILES [NH3+]CCS(=O)(=O)[O-]
- lithocholate (MNXM741060; chebi:29744), C24H39O3, charge -1, SMILES C[C@H](CCC(=O)[O-])[C@H]1CC[C@H]2[C@@H]3CC[C@@H]4C[C@H](O)CC[C@]4(C)[C@H]3CC[C@]12C
- taurolithocholate (MNXM731413; chebi:17179), C26H44NO5S, charge -1, SMILES C[C@H](CCC(=O)NCCS(=O)(=O)[O-])[C@H]1CC[C@H]2[C@@H]3CC[C@@H]4C[C@H](O)CC[C@]4(C)[C@H]3CC[C@]12C
- H2O (WATER; mnx:WATER), H2O, charge 0, SMILES [H]O[H]

The same reaction in each source database:
- VMH TLCABSHe: Water + taurolithocholate => lithocholate + Taurine
- VMH TLCABSHepp: Water + taurolithocholate => lithocholate + Taurine
